ubiquitin carboxyl-terminal hydrolase 10
KEGG ortholog K11841
Symbol: USP10, UBP3
EC: 3.4.19.12

Pathways
* Mitophagy - yeast (map04139)

Functional classification
* KEGG Orthology (KO) > Brite Hierarchies > Protein families: metabolism > Peptidases and inhibitors
* KEGG Orthology (KO) > Brite Hierarchies > Protein families: genetic information processing > Ubiquitin system
* Enzymes > 3. Hydrolases > 3.4  Acting on peptide bonds (peptidases) > 3.4.19  Omega peptidases > 3.4.19.12  ubiquitinyl hydrolase 1
* Peptidases and inhibitors > Cysteine peptidases > Family C19: ubiquitin-specific protease family
* Ubiquitin system > Deubiquitinating enzyme (DUB) > Ubiquitin-specific proteases (UBPs) > UBP/USP

Genes in model organisms
* Homo sapiens (human): USP10
* Mus musculus (house mouse): Usp10
* Drosophila melanogaster (fruit fly): Usp10
* Saccharomyces cerevisiae (budding yeast): UBP3
* Arabidopsis thaliana (thale cress): UBP24
* Rattus norvegicus (rat): Usp10
* Danio rerio (zebrafish): usp10
* Schizosaccharomyces pombe (fission yeast): ubp3
* Oryza sativa japonica (Japanese rice): 4344181

Cross-references
* GO: 0004843

References
* Yuan J et al. USP10 regulates p53 localization and stability by deubiquitinating p53. Cell 140:384-96 (2010) doi:10.1016/j.cell.2009.12.032
* Liu J et al. Beclin1 controls the levels of p53 by regulating the deubiquitination activity of USP10 and USP13. Cell 147:223-34 (2011) doi:10.1016/j.cell.2011.08.037
* Cohen M et al. Ubp3 requires a cofactor, Bre5, to specifically de-ubiquitinate the COPII protein, Sec23. Nat Cell Biol 5:661-7 (2003) doi:10.1038/ncb1003
* Muller M et al. Synthetic quantitative array technology identifies the Ubp3-Bre5 deubiquitinase complex as a negative regulator of mitophagy. Cell Rep 10:1215-25 (2015) doi:10.1016/j.celrep.2015.01.044
